superpathway of geranylgeranylpyrophosphate biosynthesis I (via mevalonate)

Organisms with evidence: Arabidopsis thaliana
Source: PlantCyc 17.0

Identifier: PWY-5910
Pathway class: Diterpenoid Biosynthesis; Geranylgeranyl Diphosphate Biosynthesis
Sub-pathways: geranylgeranyl pyrophosphate biosynthesis; trans, trans-farnesyl pyrophosphate biosynthesis; mevalonate pathway I (eukaryotes and bacteria)
References: PMID 18303110, 12427975

Summary:
Geranylgeranyl diphosphate (also known as geranylgeranyl pyrophosphate, or GGPP) is a crucial compound involved in the biosynthesis of a number of classes of metabolites and geranylgeranyl diphosphate is also used in posttranslational modifications of proteins (geranylgeranylation) which is important for membrane adhesion as well as the function of some proteins [PMID 11500541, 16183844]. In Arabidopsis, GGPP can be made in the cytosol, via mevalonate (depicted in this pathway), or in the plastid, via MEP, (shown in superpathway of geranylgeranyl diphosphate biosynthesis II (via MEP)). The GGPP made in these different locations has different fates. In plants, cytosolic GGPP is mainly used in the geranylgeranylation of proteins [PMID 12427975]. The GGPP synthesized in the plastids is an intermediate in the biosynthesis of essentail compounds such as chlorophylls, carotenoids, tocopherols, plastoquinones, and gibberellins [PMID 12427975], as well as a variety of secondary metabolites. GGPP may be synthesized from (2E,6E)-farnesyl diphosphate either by dedicated enzymes, such as the farnesyltranstransferase of Saccharomyces cerevisiae S288C, or by the action of polyprenyl transferases such as the solanesyl diphosphate synthase from Rhodobacter capsulatus or octaprenyl diphosphate synthase from Escherichia coli K12. It should be noted that the building blocks for (2E,6E)-farnesyl diphosphate are synthesized in different organisms by different pathways. While most eukaryotes and some bacteria use the mevalonate pathway I, most bacteria, as well as green algae utilize the methylerythritol phosphate pathway I (as described in the two superpathways superpathway of geranylgeranyldiphosphate biosynthesis I (via mevalonate) and superpathway of geranylgeranyl diphosphate biosynthesis II (via MEP)).

Steps:
[trans, trans-farnesyl pyrophosphate biosynthesis]
1. prenyl pyrophosphate + 3-methylbut-3-en-1-yl pyrophosphate => geranyl pyrophosphate + pyrophosphate (EC 2.5.1.1; GPPSYN-RXN)
   enzyme: dimethylallyltranstransferase [Arabidopsis thaliana], encoded by FPS1 (AT5G47770); evidence: PMID 8631820, 7858223. Note: The Arabidopsis thaliana gene FPS1 was shown to complement the mutant phenotype of the Saccharomyces cerevisiae mutant strain CC25 which bears a leaky mutation (erg20) preventing the condensation of GPP with IPP to form FPP, resulting in a lethal phenotype. The complementation experiment therefore demonstrates the ability of FPS to catalyze the conversion of GPP into FPP. Moreover, the Arabidopsis gene was also able to complement another S. cerevisiae mutant strain (DD163) where the FPP synthase gene was fully disrupted, showing that the FPS1 catalyzes both IPP condensation steps.
   enzyme: geranylpyrophosphate synthase [Arabidopsis thaliana], encoded by GPPS (AT2G34630); evidence: PMID 11069698. Note: The Arabidopsis thaliana protein encoded by the GPPS gene was expressed in E. coli. Extracts of the bacteria recombinantly expressing the heterologous protein were shown to catalyze the condensation of DMAPP and IPP into GPP. The protein fused to the reporter GFP was shown to localize in the chloroplasts of Arabidopsis leaves. The enzyme was not able to accept any other allylic diphosphate substrates (GPP, FPP, GGPP) for prenyl condensation.
   enzyme: geranyl pyrophosphate synthase [Capsicum annuum], encoded by GGPS1-C; located in plastid; evidence: PMID 1303794, 7888631. Note: The enzyme was isolated by affinity chromatography and purified to homogeneity from Capsicum chromoplasts. It is a homodimeric enzyme. In chromoplasts, this protein behaves as an integral component of the phytoene synthase complex involved in superpathway of carotenoid biosynthesis in plants. The enzyme is devoid of isopentenyl pyrophosphate isomerase activity.
   enzyme: Z,Z-farnesyl pyrophosphate synthase [Solanum habrochaites], encoded by zFPS; evidence: PMID 19155349. Note: A cDNA clone was isolated from the glandular trichomes of Wild tomato Solanum habrochaites. The cDNA encodes a protein that can catalyze the conversion of 3-methylbut-3-en-1-yl pyrophosphate and prenyl pyrophosphate into (2Z,6Z)-farnesyl pyrophosphate. This gene bears homology to kaurene synthases and co-segrgates with SBS (santalene and bergamotene synthase). It is specifically expressed in the trichomes.
   enzyme: geranyl diphosphate synthase [Clarkia breweri], encoded by G-15940; evidence: PMID 11848932, 15031409. Note: GPP synthase (GPPS) catalyzes the synthesis of the C10 monoterpene geranyl diphosphate (GPP) from the C5 compounds isopentenyl diphosphate and dimethylallyl diphosphate. Clarkia breweri has a floral scent rich in monoterpenes and possesses a heterodimeric GPPS similar to the one reported from Mentha x piperita (peppermint). A cDNA encoding the small subunit of the enzyme was isolated from Clarkia breweri and shown to have 45% amino acid sequence identity to the Mentha x piperita GPPS small subunit. The Clarkia breweri small subunit was coexpressed with the large subunit from Mentha x piperita and had geranyl diphosphate synthase activity.
   enzyme: geranyl pyrophosphate synthase [Hevea brasiliensis], encoded by hbgg; evidence: PMID 12531482. Note: A cDNA of Hevea brasiliensis (hggp) was shown to encode for a protein with geranylgeranyl diphosphate synthase activity (GGPP synthase). The protein, expressed in E.coli and purified, has a broad pH profile with a wide optimum range around 8-9. The enzyme is inactive when assayed in metal-free buffer, and the activity is recovered upon addition of Mg2+ or Mn2+ to the reaction mixture (optima: 5 mM and 0.1 mM, respectively). The enzyme is predicted to be targeted to the chloroplast although this assertion has not been experimentally verified.
   enzyme: geranyl pyrophosphate synthase [Mentha x piperita], gene not recorded; inhibited by alendronate, pamidronate, zoledronate (competitive), herbicide 14A, minodronate (competitive), risedronate; evidence: PMID 11733504, 10557273, 14725857. Note: A protein complex with geranylpyrophosphate synthase (GPPS) activity isolated from peppermint (Mentha x piperita) is composed of two subunits: a large subunit resembling geranylgeranyl pyrophosphate synthases, and a small subunit that does not resemble any known prenyltransferases. Neither subunit is active in prenyltransfer catalysis when expressed alone ). The complex was inactive with GPP or farnesyl pyrophosphate (FPP) as cosubstrates and was therefore devoid of FPP and GGPP synthase activity. Although the complex was initially characterized as a heterodimer, a recent study has shown that most (~ 70%) of the catalytic activity coelutes with a heterotetramer (dimer of the heterodimeric form) whilst the heterodimer accounts for the remaining activity (~ 30%). A number of hybrid complexes were generated using the small subunit of GPPS with geranylgeranyldiphosphate synthases from Taxus Canadensis and Abies grandis (which normally forms homodimers). In both cases, the presence of the GPPS small subunit conferred the ability to the hybrid complexes to catalyze mostly the production of GPP from DMAPP and IPP, suggesting that the small subunit serves to bind to and constrict the GGPPS active site cavity, thereby restricting the ability to conduct elongation beyond the C10 stage.
   enzyme: dimethylallyltranstransferase [Artemisia annua], encoded by FPS1. Note: Catalyzes the sequential condensation of isopentenyl pyrophosphate with dimethylallyl pyrophosphate to form geranylpyrophosphate which leads to the final product farnesyl pyrophosphate.
   enzyme: dimethylallyltranstransferase [Arabidopsis thaliana], encoded by FPS2 (AT4G17190); evidence: PMID 8631820
2. geranyl pyrophosphate + 3-methylbut-3-en-1-yl pyrophosphate => (2E,6E)-farnesyl pyrophosphate + pyrophosphate (EC 2.5.1.10; FPPSYN-RXN)
   enzyme: geranyltranstransferase [Arabidopsis thaliana], encoded by FPS1 (AT5G47770); evidence: PMID 8631820, 7858223. Note: The Arabidopsis thaliana gene FPS1 was shown to complement the mutant phenotype of the Saccharomyces cerevisiae mutant strain CC25 which bears a leaky mutation (erg20) preventing the condensation of GPP with IPP to form FPP, resulting in a lethal phenotype. The complementation experiment therefore demonstrates the ability of FPS to catalyze the conversion of GPP into FPP. Moreover, the Arabidopsis gene was also able to complement another S. cerevisiae mutant strain (DD163) where the FPP synthase gene was fully disrupted, showing that the FPS1 catalyzes both IPP condensation steps.
   enzyme: farnesyl pyrophosphate synthase [Capsicum annuum], encoded by GGPS1-C; located in plastid; evidence: PMID 1303794, 7888631. Note: The enzyme was isolated by affinity chromatography and purified to homogeneity from Capsicum chromoplasts. It is a homodimeric enzyme. In chromoplasts, this protein behaves as an integral component of the phytoene synthase complex involved in superpathway of carotenoid biosynthesis in plants. The enzyme is devoid of isopentenyl pyrophosphate isomerase activity.
   enzyme: farnesyl diphosphate synthase [Solanum lycopersicum], encoded by LeFPS1 (SGN-U313326); evidence: PMID 10938353. Note: A cDNA was isolated from young tomato (Solanum lycopersicum) fruits. The cDNA was cloned and expressed in Escherichia coli where it was tested for farnesyl pyrophosphate synthetase activity in the prescence of geranyl diphosphate and isopentenyl diphosphate. The enzyme catalyzed the formation of farnesol. The molecular weight was determined at 39 kDa. This enzyme is involved in sterol and sesuiterperpene synthesis.
   enzyme: farnesyl diphosphate synthase [Ginkgo biloba], encoded by FPS; evidence: PMID 15528989. Note: The Ginkgo biloba gene FPS was shown to complement the mutant phenotype of the Saccharomyces cerevisiae mutant strain CC25 which bears a leaky mutation (erg20) preventing the condensation of GPP with IPP to form FPP, resulting in a lethal phenotype. The complementation experiment therefore demonstrates the ability of FPS to catalyze the conversion of GPP into FPP. Although it is postulated that the enzyme also catalyzes EC reaction 2.5.1.1, this has not been experimentally proven. The protein was postulated to be cytosolic.
   enzyme: farnesyl pyrophosphate synthase [Hevea brasiliensis], encoded by hbgg; evidence: PMID 12531482. Note: A cDNA of Hevea brasiliensis (hggp) was shown to encode for a protein with geranylgeranyl diphosphate synthase activity (GGPP synthase). The protein, expressed in E.coli and purified, has a broad pH profile with a wide optimum range around 8-9. The enzyme is inactive when assayed in metal-free buffer, and the activity is recovered upon addition of Mg2+ or Mn2+ to the reaction mixture (optima: 5 mM and 0.1 mM, respectively). The enzyme is predicted to be targeted to the chloroplast although this assertion has not been experimentally verified.
   enzyme: geranyltranstransferase [Arabidopsis thaliana], encoded by FPS2 (AT4G17190); evidence: PMID 8631820
[geranylgeranyl pyrophosphate biosynthesis]
3. (2E,6E)-farnesyl pyrophosphate + 3-methylbut-3-en-1-yl pyrophosphate => geranylgeranyl pyrophosphate + pyrophosphate (EC 2.5.1.29; FARNESYLTRANSTRANSFERASE-RXN)
   enzyme: geranylgeranyl pyrophosphate synthase [Capsicum annuum], encoded by GGPS1-C; located in plastid; evidence: PMID 1303794, 7888631. Note: The enzyme was isolated by affinity chromatography and purified to homogeneity from Capsicum chromoplasts. It is a homodimeric enzyme. In chromoplasts, this protein behaves as an integral component of the phytoene synthase complex involved in superpathway of carotenoid biosynthesis in plants. The enzyme is devoid of isopentenyl pyrophosphate isomerase activity.
   enzyme: farnesyltranstransferase [Arabidopsis thaliana], encoded by AT3G29430, AT3G32040
   enzyme: geranylgeranyl pyrophosphate synthase [Arabidopsis thaliana], encoded by GGPS4 (AT2G18640); evidence: PMID 10759500. Note: The Arabidopsis thaliana gene GGPS4 when expressed in recombinant E.coli was shown to encode for a protein catalyzing the condensation of farnesyl pyrophosphate (FPP) and isopentenyl pyrophosphate (IPP) to produce geranylgeranyl diphosphate (GGPP). In planta, this geranylgeranyl pyrophosphate synthase was shown to be localized in the endoplasmic reticulum of epidermal cells and leaf guard cells, most likely in its membrane.
   enzyme: geranylgeranyl pyrophosphate synthase [Arabidopsis thaliana], encoded by GGPS1 (AT4G36810); evidence: PMID 10759500, 8016276. Note: The Arabidopsis thaliana gene GGPS1 when expressed in recombinant E.coli was shown to encode for a protein catalyzing the condensation of farnesyl pyrophosphate (FPP) and isopentenyl pyrophosphate (IPP) to produce geranylgeranyl diphosphate (GGPP). In planta, the protein was shown to be localized in the chloroplasts of epidermal cells and leaf guard cells, and in the etioplasts of roots.
   enzyme: geranylgeranyl pyrophosphate synthase [Croton sublyratus], encoded by GGPP; evidence: PMID 10923851, 11217109. Note: A cDNA clone was isolated from leaf tissues of Croton sublyratus and recombinantly expressed in E.coli. The expressed protein contained the highly conserved aspartate-rich motif (DDXX(XX)D). The N-terminal residues have the chloroplast targeting peptide sequence. The cDNA encoded an enzyme that catalyzed the condensation of (2E,6E)-farnesyl diphosphate and isopentenyl diphosphate to produce geranylgeranyl diphosphate (GGPP).
   enzyme: geranylgeranyl diphosphate synthase [Arabidopsis thaliana], encoded by SPS1 (AT1G78510); located in endoplasmic reticulum; evidence: PMID 12437513, 15653808, 15784989. Note: The Arabidopsis thaliana SPS1 gene was shown to encode a protein with polyprenyl diphosphate synthase activity [PMID 12437513, 15653808]. This was assessed both by phenotypical complementation of the Schizosaccharomyces pombe mutant strain Δdps1 and Δdls1 (note that the recombinant protein was a 45-aminoacid mitochondrial targeting signal from Ppt1, which is known to be located in the mitochondria) and the purification and assay of a recombinant form of the protein. In the latter experiment, it was shown that the enzyme can use FPP or GGPP as substrate and catalyzes the formation of a variety of polyprenyl diphosphate products ranging from C25 (geranylgeranyl pyrophosphate) to C45 (all-trans-nonaprenyl diphosphate) (SPP) but the majority is released as SPP especially when GGPP is used as the substrate. Further enzyme characterization demonstrated that GGPP is preferred as a substrate over FPP. Arabidopsis thaliana possesses two isozymes that catalyze the same reaction. SPS2 supplies the precursor of the plastoquinone side-chain, while SPS1 contributes to the biosynthesis of the ubiquinone side-chain.
   enzyme: geranylgeranyl pyrophosphate synthase [Arabidopsis thaliana], encoded by GGPS6 (AT1G49530); evidence: PMID 9349257, 10759500. Note: The Arabidopsis thaliana gene GGPS6 when expressed in recombinant E.coli was shown to encode for a protein catalyzing the condensation of farnesyl pyrophosphate (FPP) and isopentenyl pyrophosphate (IPP) to produce geranylgeranyl diphosphate (GGPP). In the same study, Arabidopsis GGPS6 was expressed in a strain of E.coli containing all the metabolic E. uredovora genes required for the biosynthesis of carotenoids from GGPP. This systems uses a visible screen (yellow color) to determine the expression of a protein with geranylgeranyl pyrophosphate synthase activity such as AtGGPS6. In planta, the protein was shown to be localized in the mitochondria of hypocotyl epidermal cells.
   enzyme: geranylgeranyl pyrophosphate synthase [Hevea brasiliensis], encoded by hbgg; evidence: PMID 12531482. Note: A cDNA of Hevea brasiliensis (hggp) was shown to encode for a protein with geranylgeranyl diphosphate synthase activity (GGPP synthase). The protein, expressed in E.coli and purified, has a broad pH profile with a wide optimum range around 8-9. The enzyme is inactive when assayed in metal-free buffer, and the activity is recovered upon addition of Mg2+ or Mn2+ to the reaction mixture (optima: 5 mM and 0.1 mM, respectively). The enzyme is predicted to be targeted to the chloroplast although this assertion has not been experimentally verified.
   enzyme: geranylgeranyl diphosphate synthase [Arabidopsis thaliana], encoded by SPS2 (AT1G17050); located in chloroplast; evidence: PMID 15653808, 12437513, 15784989. Note: The Arabidopsis thaliana SPS2 gene was shown to encode a protein with polyprenyl diphosphate synthase activity. This was assessed by phenotypical complementation of the Schizosaccharomyces pombe mutant strains Δdps1 and Δdls1 (note that the recombinant protein was a 45-aminoacid mitochondrial targeting signal from Ppt1, which is known to be located in the mitochondria) and the purification and assay of a recombinant form of the protein. Arabidopsis thaliana possesses two isozymes that catalyze the same reaction. SPS2 supplies the precursor of the plastoquinone side-chain, while SPS1 contributes to the biosynthesis of the ubiquinone side-chain. Characterization of the enzyme in vitro shows that SPS2 can use FPP or GGPP as substrates and catalyzes the formation of a variety of polyprenyl diphosphate products ranging from C25 (geranylgeranyl pyrophosphate) to C45 (all-trans-nonaprenyl diphosphate) (SPP) but the majority is released as SPP, especially when GGPP is used as the substrate. GGPP is the preferred substrate over FPP for SPS2 and SPS1
   enzyme: geranylgeranyl pyrophosphate synthase [Arabidopsis thaliana], encoded by GGPS3 (AT3G14550); evidence: PMID 10759500. Note: The Arabidopsis thaliana gene GGPS3 when expressed in recombinant E.coli was shown to encode for a protein catalyzing the condensation of farnesyl pyrophosphate (FPP) and isopentenyl pyrophosphate (IPP) to produce geranylgeranyl diphosphate (GGPP). In planta, this geranylgeranyl pyrophosphate synthase was shown to be translocated into pea chloroplasts; a result that was confirmed by the detection of the GFP-fused protein in the chloroplasts of epidermal cells and leaf guard cells, and in the etioplasts of roots.
   enzyme: geranylgeranyl pyrophosphate synthase [Arabidopsis thaliana], encoded by GGPS2 (AT2G23800); evidence: PMID 10759500, 9150607. Note: The Arabidopsis thaliana gene GGPS2 when expressed in recombinant E.coli was shown to encode for a protein catalyzing the condensation of farnesyl pyrophosphate (FPP) and isopentenyl pyrophosphate (IPP) to produce geranylgeranyl diphosphate (GGPP). In the same study, Arabidopsis GGPS2 was expressed in a strain of E.coli containing all the metabolic E. uredovora genes required for the biosynthesis of carotenoids from GGPP. This systems uses a visible screen (yellow color) to determine the expression of a protein with geranylgeranyl pyrophosphate synthase activity such as AtGGPS2. In planta, the protein was shown to be localized in the endoplasmic reticulum of epidermal cells and leaf guard cells, most likely in its membrane.
[mevalonate pathway I (eukaryotes and bacteria)]
4. 2 acetyl-CoA <=> acetoacetyl-CoA + coenzyme A (EC 2.3.1.16, 2.3.1.9; ACETYL-COA-ACETYLTRANSFER-RXN)
   enzyme: acetoacetyl-CoA thiolase [Arabidopsis thaliana], encoded by AACT1 (AT5G47720); evidence: PMID 22332816. Note: AACT1 has acetoacetyl-CoA thiolase activity based on its ability to complement a yeast Δerg10 mutant and in vitro assays using recombinant protein. Compared to its Arabidopsis ortholog AACT2, it has a 6-fold lower catalytic efficiency in vitro (kcat of 87 +/- 5 vs. 503 +/- 26 min -1). In Arabidopsis, acetoacetyl-CoA thiolases plays a major role in providing the necessary acetoacetyl-CoA for the cytosolic mevalonate pathway for isoprenoid production. However, given its higher catalytic efficiency and higher level of protein expression throughout much of the plant, AACT2 appears to be the dominant enzyme in vivo. Consistent with this hypothesis RNAi plants with reduced levels of AACT2 have root phytosterol profiles that differ both qualitatively and quantitatively from wild type plants and accompanying phenotypic abornmalities such as decreased cell number, decreased cell size, increased sterility, and reduced seed yield. In addition, aact2 mutants have defects in embryogenesis and male gamete formation. Meanwhile, aact1 mutant plants appear normal and have no obvious aberrant phenotypes. AACT1 promoter GUS experiments suggest that AACT1 expression is likely highest in the vascular system of various organs.
   enzyme: acetoacetyl-CoA thiolase [Arabidopsis thaliana], encoded by AACT2 (AT5G48230); evidence: PMID 22332816. Note: AACT2 has acetoacetyl-CoA thiolase activity based on its ability to complement a yeast Δerg10 mutant and in vitro assays using recombinant protein. Compared to its Arabidopsis ortholog, AACT1, it has a 6-fold higher catalytic efficiency in vitro (kcat of 503 +/- 26 vs. 87 +/- 5 min -1). In Arabidopsis, this enzyme likely plays a major role in providing the necessary acetoacetyl-CoA for the cytosolic mevalonate pathway for isoprenoid production. Consistent with this hypothesis RNAi plants with reduced levels of AACT2 have root phytosterol profiles that differ both qualitatively and quantitatively from wild type plants and accompanying phenotypic abornmalities such as decreased cell number, decreased cell size, increased sterility, and reduced seed yield. In addition, aact2 mutants have defects in embryogenesis and male gamete formation. The transcript expression pattern of AACT2 correlates with many of the observed phenotypic defects as high levels of AACT2 promoter-driven GUS expression can be detected in root tips, top stems, young leaves, and anthers. Its protein levels also seem to be higher that that of AACT1 in most parts of the plant.
5. acetoacetyl-CoA + H2O + acetyl-CoA => H+ + coenzyme A + (S)-3-hydroxy-3-methylglutaryl-CoA (EC 2.3.3.10; HYDROXYMETHYLGLUTARYL-COA-SYNTHASE-RXN)
   enzyme: 3-hydroxy-3-methylglutaryl coenzyme A synthase [Arabidopsis thaliana], encoded by BAP1 (AT4G11820); evidence: PMID 8566777, 1685759, 8123686, 15233626. Note: The Arabidopsis thaliana BAP1 gene was heterologously expressed in the Saccharomyces cerevisiae erg11 (deficient in hydroxymethylglutaryl-CoA synthase (HMGS) activity) and erg10 (deficient in acetyl-CoA C-acetyltransferase (AACT) activity). The Arabidopsis gene was only able to complement the erg11 mutation and is therefore thought to only have HMGS activity, although it had been previously postulated that in plants both reactions were catalyzed by a single enzyme. The isolation and characterization of hydroxymethylglutaryl-CoA synthase from Brassica juncea demonstrates that the two consecutive steps are carried out by two independent proteins.
6. 2 H+ + 2 NADPH + (S)-3-hydroxy-3-methylglutaryl-CoA <=> 2 NADP+ + coenzyme A + (R)-mevalonate (EC 1.1.1.34; 1.1.1.34-RXN)
   enzyme: 3-hydroxy-3-methylglutaryl coenzyme A reductase [Arabidopsis thaliana], encoded by HMG1 (AT1G76490); located in endoplasmic reticulum lumen, vacuole, cytoplasm; evidence: PMID 2649893, 15618432. Note: The Arabidopsis thaliana HMG1 gene was heterologously expressed in the Saccharomyces cerevisiae hmg- (this strain lacks both hydroxymethylglutaryl-CoA (HMG-CoA) reductase isozymes and is therefore devoid of HMG-CoA reductase activity). The Arabidopsis gene was only able to complement the hmg- mutation and is therefore thought to only have HMG-CoA reductase activity. The HMG1 was found within the ER, and bound to sperical structures located in the cytoplasm and within the central vacuole of differentiating cotyledon cells
7. (R)-mevalonate + ATP <=> H+ + (R)-5-phosphomevalonate + ADP (EC 2.7.1.36; MEVALONATE-KINASE-RXN)
   enzyme: mevalonate kinase [Catharanthus roseus], gene not recorded; evidence: PMID 10221996. Note: A protein with mevalonate kinase activity was partially purified from cell suspension cultures of catharanthus roseus.
   enzyme: mevalonate kinase [Arabidopsis thaliana], encoded by MVK (AT5G27450); evidence: PMID 10794536, 7958957. Note: The Arabidopsis thaliana MVK gene was heterologously expressed in two Saccharomyces cerevisiae mutant strains, the temperature-sensitive mutant AO123 (MATα, erg12-1, ura3-1) and a strain containing a disrupted erg12 copy. The Arabidopsis gene restored growth for both strains albeit not to wildtype levels. Mevalonate kinase activity was also detected when the Arabidopsis gene was heterologously expressed in E. coli.
8. (R)-5-phosphomevalonate + ATP <=> (R)-mevalonate pyrophosphate + ADP (EC 2.7.4.2; PHOSPHOMEVALONATE-KINASE-RXN)
   enzyme: phosphomevalonate kinase [Catharanthus roseus], gene not recorded; evidence: PMID 10221996. Note: A protein with phosphomevalonate kinase activity was partially purified from cell suspension cultures of catharanthus roseus. The assay used to determine phosphomevalonate kinase activity is not very accurate as 5-phosphomevalonate acts as a substrate for non-specific phosphatases, thereby competing for the kinase reaction.
9. (R)-mevalonate pyrophosphate + ATP => phosphate + CO2 + 3-methylbut-3-en-1-yl pyrophosphate + ADP (EC 4.1.1.33; DIPHOSPHOMEVALONTE-DECARBOXYLASE-RXN)
   enzyme: mevalonate diphosphate decarboxylase [Arabidopsis thaliana], gene not recorded; evidence: PMID 10344201. Note: The Arabidopsis thaliana MVK gene was heterologously expressed in two Saccharomyces cerevisiae mutant strains, the temperature-sensitive mutant MN19-34 (MATα, erg19-34, ura3-1, trp1-1) and a strain containing a disrupted erg19 copy. The Arabidopsis gene restored growth for both strains albeit not to wildtype levels. The protein is therefore thought to act as mevalonate diphosphate decarboxylase in the mevalonate pathway. Yeast two-hybrid studied showed that the protein forms a homodimeric complex. Incidentally, it was also shown to be able to interact with its Saccharomyces homolog to form a heterodimer.
10. 3-methylbut-3-en-1-yl pyrophosphate <=> prenyl pyrophosphate (EC 5.3.3.2; IPPISOM-RXN)
   enzyme: isopentenyl diphosphate isomerase [Arabidopsis thaliana], encoded by IPP2 (AT3G02780); evidence: PMID 9484444, 18303110. Note: The Arabidopsis thaliana IPP2 gene was heterologously expressed in E. coli. Clarified crude extracts containing IPP2 were shown to possess isopentenyl diphosphate (IPP) isomerase activity, well above background levels. This enzyme allows for the interconversion of IPP with dimethylallyldiphosphate (DMAPP). There is genetic evidence that this protein functions in the mevalonate pathway I (eukaryotes and bacteria) but not the MEP biosynthetic pathway.
   enzyme: isopentenyl-diphosphate delta-isomerase [Arabidopsis thaliana], encoded by IPP2 (AT3G02780); evidence: PMID 9484444, 18303110. Note: The Arabidopsis thaliana IPP2 gene was heterologously expressed in E. coli. Clarified crude extracts containing IPP2 were shown to possess isopentenyl diphosphate (IPP) isomerase activity, well above background levels. This enzyme allows for the interconversion of IPP with dimethylallyldiphosphate (DMAPP). There is genetic evidence that this protein functions in the mevalonate pathway I (eukaryotes and bacteria) but not the MEP biosynthetic pathway.
   enzyme: isopentenyl pyrophosphate isomerase [Capsicum annuum], gene not recorded. Note: The enzyme was isolated by affinity chromatography and purified to homogeneity from Capsicum chromoplasts. In chromoplasts, this protein behaves as an intergral component of the phytoene synthase complex involved in superpathway of carotenoid biosynthesis in plants. The enzyme is devoid of prenyltransferase activity.
   enzyme: isopentenyl diphosphate isomerase [Arabidopsis thaliana], encoded by IPP1 (AT5G16440); evidence: PMID 9484444, 18303110. Note: The Arabidopsis thaliana IPP1 gene was heterologously expressed in E. coli. Clarified crude extracts containing IPP1 were shown to possess isopentenyl diphosphate (IPP) isomerase activity, well above background levels. This enzyme allows for the interconversion of IPP with dimethylallyldiphosphate (DMAPP). There is genetic evidence that this protein functions in the mevalonate pathway I (eukaryotes and bacteria) but not the MEP biosynthetic pathway.
   enzyme: isopentenyl-diphosphate delta-isomerase [Arabidopsis thaliana], encoded by IPP1 (AT5G16440); evidence: PMID 9484444, 18303110. Note: The Arabidopsis thaliana IPP1 gene was heterologously expressed in E. coli. Clarified crude extracts containing IPP1 were shown to possess isopentenyl diphosphate (IPP) isomerase activity, well above background levels. This enzyme allows for the interconversion of IPP with dimethylallyldiphosphate (DMAPP). There is genetic evidence that this protein functions in the mevalonate pathway I (eukaryotes and bacteria) but not the MEP biosynthetic pathway.

Genes (26): FPS1, GPPS, GGPS1-C, zFPS, G-15940, hbgg, FPS2, LeFPS1, FPS, AT3G29430, GGPS4, GGPS1, GGPP, SPS1, GGPS6, AT3G32040, SPS2, GGPS3, GGPS2, AACT1, AACT2, BAP1, HMG1, MVK, IPP2, IPP1
